Organism: Homo sapiens

Regulation collected from pathway and interaction resources:
1. NTM (Neurotrimin) acts on [this gene product] [Cellinker; PMID 32589946]
2. FOXP3 (Forkhead box protein P3) regulates transcription of [this gene product] [HTRIdb; PMID 20554955]
3. hsa-miR-1303 targets the mRNA of [this gene product] [miRTarBase; PMID 37847360]

Intercellular roles and location: adhesion, cell adhesion, cell surface, ecm, plasma membrane, plasma membrane transmembrane, secreted, transmembrane, transmembrane predicted

Target: THSD7A
Identifier: Q9UPZ6
Protein name: Thrombospondin type-1 domain-containing protein 7A